Drug group: Etamiphylline
KEGG drug group DG01063

## Class
  Respiratory system agent
  DG01616  Xanthine derivative
  DG01609  Xanthine-type bronchodilator

## Members
  D07378  Etamiphylline (INN)
  D07923  Etamiphylline hydrochloride

## Comment
  ATC code: R03DA06
